4-aminobenzoate N-oxygenase
Rhea reaction RHEA:58888

Enzyme classification: EC 1.14.99.68, 4-aminobenzoate N-oxygenase
Equation: 4-aminobenzoate + AH2 + 2 O2 = 4-nitrobenzoate + A + 2 H2O
Left side:
- 4-aminobenzoate: CHEBI:17836; formula C7H6NO2, charge -1; SMILES Nc1ccc(C(=O)[O-])cc1
- AH2 [hydrogen donor]: CHEBI:17499; formula H2R, charge 0; SMILES [H]*[H]
- 2 x O2 [dioxygen]: CHEBI:15379; formula O2, charge 0; SMILES O=O
Right side:
- 4-nitrobenzoate: CHEBI:142863; formula C7H4NO4, charge -1; SMILES O=C([O-])c1ccc([N+](=O)[O-])cc1
- A [hydrogen acceptor]: CHEBI:13193; formula R, charge 0; SMILES *
- 2 x H2O [water]: CHEBI:15377; formula H2O, charge 0; SMILES O
Reaction SMILES (left to right): NC1=CC=C(C(=O)[O-])C=C1.[H]*[H].O=O.O=O>>O=C([O-])C1=CC=C([N+](=O)[O-])C=C1.*.[H]O[H].[H]O[H]
Status: approved, chemically balanced.
Cross-references: MetaCyc RXN-20202

Enzymes curated in Swiss-Prot (1 proteins, 1 organisms):
- Streptomyces thioluteus: aurF, 4-aminobenzoate N-oxygenase (Q70KH9; physiological direction left-to-right; experimental; PMID:15038705, PMID:16927313, PMID:18458342, PMID:19731912, PMID:20798054)

Literature: PMID:19731912, PMID:16342311, PMID:18458342, PMID:20798054, PMID:17765264, PMID:15038705
